Regulon: Lysine regulon
Organism: Mannheimia succiniciproducens MBEL55E
Source: RegPrecise 3
Regulator type: RNA regulatory element
Size: 1 genes in 1 operons
Method: comparative genomics reconstruction; positions are relative to the first gene's start codon
Biological process: Lysine biosynthesis
Effector: Lysine
Regulator family: RF00168
Regulog: Lysine - Pasteurellales

Regulated operons:
- lysW. Element: CTACACATGTAGAGG... at -267 (score 134). Genes: lysW (MS1321): Predicted lysine transporter, NhaC family.
